MNXR184287: reaction in the MetaNetX namespace

Reaction: (25R)-cholest-5-en-3beta,7alpha,26-triol + Flavin + H2O = 26-hydroxycholesterol + Reduced flavin + O2
Not balanced or not checked.
Compounds:
- (25R)-cholest-5-en-3beta,7alpha,26-triol (MNXM1104086; chebi:76592), C27H46O3, charge 0, SMILES C[C@@H](CO)CCC[C@@H](C)[C@H]1CC[C@H]2[C@@H]3[C@H](O)C=C4C[C@@H](O)CC[C@]4(C)[C@H]3CC[C@]12C
- Flavin (MNXM729101; seedM:cpd11630), C12H9N4O2*, charge 0, SMILES [*]N1C2=CC(C)=C(C)C=C2N=C2C(=O)NC(=O)N=C21
- H2O (WATER; mnx:WATER), H2O, charge 0, SMILES [H]O[H]
- 26-hydroxycholesterol (MNXM1363871; chebi:17703), C27H46O2, charge 0, SMILES CC(CO)CCC[C@@H](C)[C@H]1CC[C@H]2[C@@H]3CC=C4C[C@@H](O)CC[C@]4(C)[C@H]3CC[C@]12C
- Reduced flavin (MNXM728242; seedM:cpd21035), C12H11N4O2*, charge 0, SMILES [*]N1C2=CC(C)=C(C)C=C2NC2C(=O)NC(=O)N=C21
- O2 (MNXM735438; chebi:15379), O2, charge 0, SMILES O=O

The same reaction in each source database:
- ModelSEED rxn41865: O2 + 26-Hydroxycholesterol + Reduced flavin = H2O + H+ + 7alpha,27-Dihydroxycholesterol + Flavin
